Tetrahydrofolate interconversion in Escherichia coli O1:K1 / APEC

Class: One-carbon metabolism

Member: Bifunctional protein FolD, gene folD (Ecok1_04900), UniProt A1A8J4, EC 1.5.1.5, 3.5.4.9
  (6R)-5,10-methylene-5,6,7,8-tetrahydrofolate + NADP(+) = (6R)-5,10-methenyltetrahydrofolate + NADPH [RHEA:22812]
  (6R)-5,10-methenyltetrahydrofolate + H2O = (6R)-10-formyltetrahydrofolate + H(+) [RHEA:23700]
  Function: Catalyzes the oxidation of 5,10-methylenetetrahydrofolate to 5,10-methenyltetrahydrofolate and then the hydrolysis of 5,10-methenyltetrahydrofolate to 10-formyltetrahydrofolate.
  Evidence for the pathway: by sequence model
Member: Serine hydroxymethyltransferase, gene glyA (Ecok1_24780), UniProt A1AE82, EC 2.1.2.1
  (6R)-5,10-methylene-5,6,7,8-tetrahydrofolate + glycine + H2O = (6S)-5,6,7,8-tetrahydrofolate + L-serine [RHEA:15481]
  Cofactors: pyridoxal 5'-phosphate
  Location: Cytoplasm
  Evidence for the pathway: by sequence model
